Carnitine metabolism

Organism: multiple species (generic pathway)
Source: PANTHER Pathway P02733

The degradation of the quaternary amine carnitine which may function as a electron acceptor during anaerobic respiration.
Website=www.biocyc.org/Ecoli/Pathways/
Reference: Voet and Voet (textbook) Biochemistry

Steps (the source gives no order; links and order are inferred where one step's product is used by another):

(1) State transition
Reaction: D-carnitine => L-carnitine
Catalyst: Carnitine racemase
Next: step 2

(2) State transition
Reaction: L-carnitine => H2O + crotono-betaine
Catalyst: Carnitine dehydratase
Where:
  Carnitine dehydratase: family of Homo sapiens SUGCT; Caenorhabditis elegans ZK892.4; Drosophila melanogaster CG10877; Escherichia coli K-12 yfdE, caiB; Macaca mulatta SUGCT; Mus musculus Sugct; Pseudomonas aeruginosa PAO1 PA3592, PA0446, PA3733; Saccharolobus solfataricus P2 caiB, SSO3144; Streptomyces coelicolor A3(2) SCO2032
Next: step 3

(3) State transition
Reaction: Reduced acceptor + crotono-betaine => Oxidized acceptor + butyrobetaine
Catalyst: Crotonobetaine reductase

Genes (1): SUGCT